# Cav1.1 voltage-gated calcium channel complex, CACNA2D4-CACNB3-CACNG1 variant
Organism: Homo sapiens
Complex Portal accession: CPX-8772
Also called: Cav1.1 L‐type channel complex; Skeletal muscle dihydropyridin receptor complex; Skeletal muscle VGCC complex
Assembly: Heteropentamer

Voltage‐gated calcium channel which reacts to membrane depolarization by opening to allow Ca2+ to move down an electrochemical gradient. The L-type, high voltage-activated Cav1.1 channel is responsible for the excitation-contraction coupling that causes contraction of skeletal muscles in response to changes in membrane potential, relaying an excitatory depolarization in the T-tubular membrane to the calcium release channel in the sarcoplasmic membrane. The action potential-induced conformational changes of the complex activates the type 1 ryanodine receptor ( [RyR1: CPX-3135, RyR3: CPX-3162]), which releases Ca2+ from the sarcoplasmic reticulum, triggering muscle contraction.

Properties: The transmembrane regions of the alpha1 subunits all share the canonical voltage-gated ion channel fold, consisting of four homologous repeats, each containing six transmembrane helices (S1-S6), are interwoven in a domain-swapped manner. The four sets of S5 and S6 segments enclose the central pore domain, which is responsible for the selective Ca2+ permeation. The S1-S4 segments in each repeat constitute the voltage sensing domains that undergo conformational shifts in response to membrane potential changes, transmitting the electric signals to pore gating. Beta subunits bind via their guanylate kinase domain to the alpha1 subunit, increasing folding of the channels and protecting the channels from endoplasmic reticulum (ER)‐associated proteasomal degradation. The alpha2delta subunit produces an additional increase in current density

Gene Ontology: L-type voltage-gated calcium channel complex (GO:1990454); positive regulation of muscle contraction (GO:0045933); calcium ion transmembrane transport (GO:0070588); voltage-gated calcium channel activity (GO:0005245); calcium ion binding (GO:0005509); T-tubule (GO:0030315)

Components:
CACNB3 (Voltage-dependent L-type calcium channel subunit beta-3, UniProt P54284), 1 copy
CACNG1 (Voltage-dependent calcium channel gamma-1 subunit, UniProt Q06432), 1 copy
CACNA1S (Voltage-dependent L-type calcium channel subunit alpha-1S, UniProt Q13698), 1 copy
CACNA2D4 processed chain (Voltage-dependent calcium channel subunit alpha-2/delta-4, UniProt Q7Z3S7-PRO_0000304656), 1 copy
CACNA2D4 processed chain (Voltage-dependent calcium channel subunit alpha-2/delta-4, UniProt Q7Z3S7-PRO_0000304657), 1 copy

Disease: Malignant hyperthermia (MH) is a pharmacogenetic disorder of skeletal muscle that presents as a hypermetabolic response to potent volatile anesthetic gases such as halothane, sevoflurane, desflurane and the depolarizing muscle relaxant succinylcholine, and rarely in humans, to stresses such as vigorous exercise and heat. The classic signs of MH include marked hyperthermia, tachycardia, tachypnea, increased carbon dioxide production, increased oxygen consumption, acidosis, muscle rigidity and rhabdomyolysis, all of which are related to a hypermetabolic response. In humans, the syndrome is inherited in autosomal dominant pattern [Orphanet:423].; Hypokalemic periodic paralysis (hypoPP) is characterised by episodes of muscle paralysis lasting from a few to 24-48 hours and associated with a fall in blood potassium levels. Prevalence is estimated at around 1 in 100,000. The paralysis most often affects the four limbs, thus resulting in tetraplegia. Principle triggering factors include meals rich in carbohydrates and rest after exercise. Around 70% of cases are associated with mutations in the muscle calcium channel gene CACNA1S [MONDO:0008223].
Rhea reactions: RHEA:29671
Evidence: biological system reconstruction evidence based on orthology evidence used in manual assertion (ECO:0005544)
References: PMID 16382099, PMID 27273705, PMID 26680202, PMID 15111104